Type: synthetic organic

Targets:
- D2 receptor [Drd2] (agonist, full agonist; pKi 6.2; rat; PMID 7990123)
- D2 receptor [DRD2] (agonist, full agonist; pKi 5.6-7.6; human; PMID 8301582, 7907989, 7576010)
- D3 receptor [DRD3] (agonist, full agonist; pKi 7.1-8.4; human; PMID 8301582, 7756621, 7907989, 7576010, 7990123)

Ligand: 7-OH-DPAT